VanR regulon
Polaromonas sp. JS666, RegPrecise 3

Biological process: Vanillate utilization
Effector: Vanillate
Regulator family: GntR/Others
Regulator locus tag: Bpro_3386, Bpro_2134
Regulog: VanR - Comamonadaceae
Regulator type: Transcription factor
Regulation mode: repressor
Size: 8 genes in 1 operons
Method: comparative genomics reconstruction; positions are relative to the first gene's start codon

Regulated operons:
Operon vanA-vanR-vanB-Pnap_2730-CtesDRAFT_4799-CtesDRAFT_4800-CtesDRAFT_4801-CtesDRAFT_4802
  Sites: TGAATACA at -81 (score 4.1); TGTATACA at -18 (score 4.9)
  vanA (Bpro_3387): Vanillate O-demethylase oxygenase subunit (EC 1.14.13.82)
  vanR (Bpro_3386): Transcriptional regulator for vanillate metabolism, GntR family
  vanB (Bpro_3385): Vanillate O-demethylase oxidoreductase (EC 1.14.13.-)
  Pnap_2730 (Bpro_3384): ABC transporter substrate-binding protein
  CtesDRAFT_4799 (Bpro_3383): ABC transporter permease protein
  CtesDRAFT_4800 (Bpro_3382): ABC transporter permease protein
  CtesDRAFT_4801 (Bpro_3381): ABC transporter ATP-binding protein
  CtesDRAFT_4802 (Bpro_3380): ABC transporter ATP-binding protein
